Target: C5orf34
Organism: Homo sapiens
Identifier: Q96MH7
Protein name: Uncharacterized protein C5orf34

Regulation collected from pathway and interaction resources:
FOXP3 (Forkhead box protein P3) regulates transcription of C5orf34 [HTRIdb; PMID 20554955]

Intercellular roles and location: intracellular